MNXR124042: reaction in the MetaNetX namespace

Reaction: D-galactono-1,4-lactone (MNXM3005) [side 1] = D-galactono-1,4-lactone (MNXM3005) [side 2]
Mass and charge balanced. Transport between compartments.
Compounds:
- D-galactono-1,4-lactone (MNXM3005; chebi:15895), C6H10O6, charge 0, SMILES O=C1O[C@@H]([C@H](O)CO)[C@H](O)[C@H]1O

The same reaction in each source database:
- MetaCyc TRANS-RXN0-522: D-galactono-1,4-lactone [outside] => D-galactono-1,4-lactone [inside]
- ModelSEED rxn46499: D-Galactono-1,4-lactone [outside] = D-Galactono-1,4-lactone [inside]
